Pathway figure: Use of artificial intelligence for image analysis in breast cancer screening programmes: systematic review of test accuracy
Paper: Use of artificial intelligence for image analysis in breast cancer screening programmes: systematic review of test accuracy. Karoline Freeman, et al. BMJ. 2021;374:n1872. PMC8409323, F1

Caption: Overview of published evidence in relation to proposed role in screening pathway. Purple shade=current pathway; orange shade=AI added to pathway; green shade=level of evidence for proposed AI role. AI=artificial intelligence; +/−=high/low risk of breast cancer, person icon=radiologist reading of mammograms as single, first, or second reader; MRMC=multiple reader multiple case; R1, R2=reader 1, reader 2; RCT, randomised controlled trial; sens=sensitivity; spec=specificity
